Data on one enzyme class from the literature (BRENDA)
Reaction: beta-nicotinamide D-ribonucleotide + H2O = D-ribose 5-phosphate + nicotinamide

Imai, T. Properties of allosteric nicotinamide mononucleotide glycohydrolase from Azotobacter vinelandii: Activation and inhibition (1987), J. Biochem., 101, 163-173.
Organisms: Azotobacter vinelandii
Natural substrates and products: nicotinamide mononucleotide + H2O -> ? (biological function reusing NMN resulting from degradation of pyridine cofactors by nucleotide pyrophosphatase, EC 3.6.1.9, in concert with NMN aminohydrolase, EC 3.5.1.42)
Substrates and products: guanosine 3'-diphosphate 5'-triphosphate + H2O -> ?
Activators (+): guanosine 3'-diphosphate-5'-triphosphate (guanine nucleotides, guanosinetriphosphate and polyphosphate derivatives, effective activation); RNA; SO42- (10 mM relative activity 103%, 100% activity with nicotinamide as substrate)
Inhibitors (-): 5-phosphoribose 1-diphosphate (PRPP, inorganic polyphosphates, affinity of 5-phosphoribose 1-pyrophosphate for the enzyme is dependent on the activator concentration , inhibition mechanism with 5-phosphoribose 1-pyrophosphate is competitive with GTP); 7-methylguanosine-5'-triphosphate; ATP; CTP
KM: 0.0087 mM for guanosine 3'-diphosphate 5'-triphosphate
Subunits: dimer (1 * 110000 + 1 * 110000, enzyme easily dissociates in presence of 1 mM ATP, consisting of 4 identical protomers, MW 55000, no dissociation in presence of GTP)
Molecular weight: 110000 Da (1 * 110000 + 1 * 110000, enzyme easily dissociates in presence of 1 mM ATP, consisting of 4 identical protomers, MW 55000, no dissociation in presence of GTP); 210000 Da (gel filtration); 240000 Da

Imai, T. Isolation and characterization of an activator for Azotobacter vinelandii nicotinamide mononucleotide glycohydrolase (1987), J. Biochem., 101, 153-161.
Organisms: Azotobacter vinelandii
Activators (+): GTP; RNA

Wagner, R.; Feth, F.; Wagner, K.G. The pyridine-nucleotide cycle in tobacco. Enzyme activities for the recycling of NAD (1986), Planta, 167, 226-232.
Organisms: Nicotiana tabacum
Natural substrates and products: nicotinamide mononucleotide + H2O -> ?
KM: 0.22 mM for nicotinamide mononucleotide
Source tissue: callus (established from the roots of seedlings)

Wagner, R.; Feth, F.; Wagner, K.G. Regulation in tobacco callus of enzyme activities of the nicotine pathway II. The pyridine-nucleotide cycle (1986), Planta, 168, 408-413.
Organisms: Nicotiana tabacum
Natural substrates and products: nicotinamide mononucleotide + H2O -> ?
Source tissue: callus (established from the roots of seedlings)

Foster, J.W. Pyridine nucleotide cycle of Salmonella typhimurium: in vitro demonstration of nicotinamide adenine dinucleotide glycohydrolase, nicotinamide mononucleotide glycohydrolase, and nicotinamide adenine dinucleotide pyrophosphatase activities (1981), J. Bacteriol., 145, 1002-1009.
Organisms: Salmonella enterica subsp. enterica serovar Typhimurium
Natural substrates and products: nicotinamide mononucleotide + H2O -> ?
Inhibitors (-): adenosine (addition of 1.4 mM, inhibition 54.7%); ADP-ribose (addition of 1-1.4 mM, inhibition 74.4%); AMP (addition of 1.4 mM AMP, inhibition 92.5%); D-ribose-5-phosphate (addition of 1.4 mM, inhibition 42.3%); desamido-NAD+ (addition of 1 mM, inhibition 66.6%); GMP (addition of 1.4 mM GMP, inhibition 89.4%); guanosine (addition of 1.4 mM, inhibition 44.6%); NAD+ (greatly inhibited by intracellular levels of NAD+ and reduced NADH, addition of 1 mM NAD+, inhibition 73.2%); NADH (addition of 1 mM, inhibition 68.6%); NADP+ (addition of 1 mM, inhibition 24%); nicotinamide hypoxanthine dinucleotide (addition of 1 mM nicotinamide hypoxanthine dinucleotide, inhibition 61.4%); pyridoxal 5'-phosphate (addition of 1.4 mM, inhibition 8.8%); pyridoxal HCl (addition of 1.4 mM, inhibition 5.2%); thio-NAD+ (addition of 1 mM, inhibition 63.2%)
Specific activity: 0.032 µmol/min/mg (addition of 1.4 mM GTP, inhibition 93.1%); 0.034 µmol/min/mg (addition of 1.4 mM AMP, inhibition 92.5%); 0.049 µmol/min/mg (addition of 1.4 mM GMP, inhibition 89.4%); 0.117 µmol/min/mg (addition of 1.4 mM ADP-ribose, inhibition 74.4%); 0.122 µmol/min/mg (addition of 1 mM ADP-ribose, inhibition 74.4%); 0.128 µmol/min/mg (addition of 1 mM NAD+, inhibition 73.2%); 0.15 µmol/min/mg (addition of 1 mM NADH, inhibition 68.6%); 0.16 µmol/min/mg (addition of 1 mM desamido-NAD+, inhibition 66.6%); 0.176 µmol/min/mg (addition of 1 mM thio-NAD+, inhibition 63.2%); 0.186 µmol/min/mg (addition of 1 mM NHD, inhibition 61.4%); 0.208 µmol/min/mg (addition of 1.4 mM adenosine, inhibition 54.7%); 0.254 µmol/min/mg (addition of 1.4 mM guanosine, inhibition 44.6%); 0.264 µmol/min/mg (addition of 1.4 mM D-ribose-5-phosphate, inhibition 42.3%); 0.363 µmol/min/mg (addition of 1 mM NADP+, inhibition 24%); 0.418 µmol/min/mg (addition of 1.4 mM pyridoxal 5'-phosphate, inhibition 8.8%); 0.434 µmol/min/mg (addition of 1.4 mM pyridoxal HCl, inhibition 5.2%); 0.478 µmol/min/mg
Molecular weight: 67000 Da (gel filtration)
pH optimum: 8

Imai, T. Isolation and properties of a glycohydrolase specific for nicotinamide mononucleotide from Azotobacter vinelandii (1979), J. Biochem., 85, 887-899.
Organisms: Azotobacter vinelandii, Azotobacter vinelandii O, Escherichia coli
Natural substrates and products: nicotinamide mononucleotide + H2O -> ? (conversion to nicotinamide as a precursor of NAD+ via nicotinic acid) [Escherichia coli, Azotobacter vinelandii, Azotobacter vinelandii O]
Substrates and products: nicotinamide mononucleotide + H2O -> nicotinamide + ribose 5-phosphate [Escherichia coli]; nicotinamide mononucleotide + H2O => nicotinamide + ribose 5-phosphate (irreversible hydrolysis of the N-ribosidic linkage of NMN) [Azotobacter vinelandii, Azotobacter vinelandii O]; nicotinic acid mononucleotide + H2O -> nicotinic acid + ribose 5-phosphate (NaNM reaction slowly, 8% hydrolysis of the rate of NMN) [Azotobacter vinelandii, Azotobacter vinelandii O]
Activators (+): ATP (less effective activator than GTP) [Azotobacter vinelandii]; dGMP [Azotobacter vinelandii]; dGTP [Azotobacter vinelandii]; GDP [Azotobacter vinelandii]; GMP [Azotobacter vinelandii]; GTP (most potent activator) [Azotobacter vinelandii]; guanosine 2'-monophosphate [Azotobacter vinelandii]; guanosine 3'-monophosphate [Azotobacter vinelandii]; guanosine 5'-tetraphosphate (most potent activator) [Azotobacter vinelandii]
Inhibitors (-): Cd2+ (1 mM) [Azotobacter vinelandii]; Cu2+ (1 mM) [Azotobacter vinelandii]; dCMP (effective inhibition in presence of 1 mM GTP, noncompetitive inhibitor) [Azotobacter vinelandii]; dGMP (effective inhibition in presence of 1 mM GTP, noncompetitive inhibitor) [Azotobacter vinelandii]; EDTA (1 mM inhibits NMN hydrolysis by 30%) [Azotobacter vinelandii]; GMP (effective inhibition in presence of 1 mM GTP) [Azotobacter vinelandii]; N-ethylmaleimide (50% inhibition at 80 mM) [Azotobacter vinelandii]; p-chloromercuribenzoate (50% inhibition at 3 mM) [Azotobacter vinelandii]; Zn2+ (1 mM) [Azotobacter vinelandii]
Ki: 3 mM for p-chloromercuribenzoate [Azotobacter vinelandii]; 80 mM for N-ethylmaleimide [Azotobacter vinelandii]
KM: 2 mM for nicotinamide mononucleotide (in absence of GTP) [Azotobacter vinelandii]; 4 mM for nicotinamide mononucleotide (0.52 mM dGTP as effector) [Azotobacter vinelandii]; 4.4 mM for nicotinamide mononucleotide (0.5 mM guanosine 5'-tetraphosphate as effector) [Azotobacter vinelandii]; 4.5 mM for nicotinamide mononucleotide (0.5 mM/1 mM GTP) [Azotobacter vinelandii]
Specific activity: 0.0051 µmol/min/mg [Escherichia coli]; 0.0069 µmol/min/mg [Escherichia coli]; 0.0195 µmol/min/mg [Azotobacter vinelandii]
Molecular weight: 213000 Da (gel filtration, Sephadex G-200) [Azotobacter vinelandii]; 240000 Da (gel filtration, Sepharose 6B) [Azotobacter vinelandii]
pH optimum: 8.5-9 [Azotobacter vinelandii]
Temperature optimum: 39 °C [Azotobacter vinelandii]
Stability: remains active for 1 week at 4°C in 0.025 M Tris-HCl, pH 7.5, containing 1 mM reduced glutathione [Azotobacter vinelandii]
Storage: 0 to -16°C stored for a month without significant loss of activity [Azotobacter vinelandii]; 0°C, 0.025 M Tris-HCl, pH 9, containing 1 mM reduced glutathione, one-half of enzyme activity lost in 5 days [Azotobacter vinelandii]
Purification: partially from sonic extract, purified enzyme loses over 90% of its activity after Sephadex G-200 treatment [Azotobacter vinelandii]

Andreoli, A.J.; Okita, T.W.; Bloom, R.; Grover, T.A. The pyridine nucleotide cycle: Presence of a nicotinamide mononucleotide-specific glycohydrolase in Escherichia coli (1972), Biochem. Biophys. Res. Commun., 49, 264-269.
Organisms: Escherichia coli
Natural substrates and products: nicotinamide mononucleotide + H2O -> ? (NMN, product of DNA ligase activity)
Substrates and products: nicotinamide mononucleotide + H2O -> nicotinamide + ribose 5-phosphate
Specific activity: 0.07 µmol/min/mg
Localisation: membrane
Purification: partially

Denicola-Seoane, A.; Anderson, B.M. Studies of NAD kinase and NMN:ATP adenylyltransferase in Haemophilus influenzae (1990), J. Gen. Microbiol., 136, 425-430.
Organisms: Haemophilus influenzae, Haemophilus influenzae RD
Natural substrates and products: nicotinamide mononucleotide + H2O -> ? [Haemophilus influenzae, Haemophilus influenzae RD]

Ashihara, H.; Deng, W. Pyridine metabolism in tea plants: Salvage, conjugate formation and catabolism (2012), J. Plant Res., 125, 781-791.
Organisms: Camellia sinensis
Natural substrates and products: beta-nicotinamide D-riboside + H2O -> D-ribose + nicotinamide

Enzyme: EC 3.2.2.14: NMN nucleosidase.
Class: Hydrolases > Glycosylases > Hydrolysing N-glycosyl compounds
Synonyms: NMNase, nicotinamide mononucleotide nucleosidase, nicotinamide mononucleotidase, nicotinamide mononucleotide glycohydrolase, NMN glycohydrolase, NMNGhase, NaR nucleosidase
BRENDA pathways: NAD metabolism
KEGG pathways: Nicotinate and nicotinamide metabolism
MetaCyc pathways: NAD salvage (plants); NAD salvage pathway I (PNC VI cycle); nicotine biosynthesis; superpathway of nicotine biosynthesis
Foster 1981, Protein: LT-2
Andreoli 1972, Protein: K-12
Denicola-Seoane 1990, Protein: bacterial meningitis, type b [Haemophilus influenzae, Haemophilus influenzae RD]
Ashihara 2012, Names used: NaR nucleosidase